MNXR159544: reaction in the MetaNetX namespace

Reaction: Hexadecanoyl-MAS + CoA = Mycocerosic acid synthase + hexadecanoyl-CoA
Not balanced or not checked.

The same reaction in each source database:
- BiGG MAS3: Coenzyme A + Hexadecanoyl-MAS = Palmitoyl-CoA (n-C16:0CoA) + Mycocerosic acid synthase
